MNXR186531: reaction in the MetaNetX namespace

Reaction: (6aS,11aS)-2-dimethylallyl-3,6a,9-trihydroxypterocarpan (MNXM1510) + Reduced flavin (MNXM728242) + O2 (MNXM735438) = Flavin (MNXM729101) + glyceollin II (MNXM737140) + 2 H2O (WATER)
Not balanced or not checked.
Compounds:
- (6aS,11aS)-2-dimethylallyl-3,6a,9-trihydroxypterocarpan (MNXM1510; chebi:50118), C20H20O5, charge 0, SMILES CC(C)=CCC1=CC2=C(C=C1O)OC[C@@]1(O)C3=C(C=C(O)C=C3)O[C@@H]21
- Reduced flavin (MNXM728242; seedM:cpd21035), C12H11N4O2*, charge 0, SMILES [*]N1C2=CC(C)=C(C)C=C2NC2C(=O)NC(=O)N=C21
- O2 (MNXM735438; chebi:15379), O2, charge 0, SMILES O=O
- Flavin (MNXM729101; seedM:cpd11630), C12H9N4O2*, charge 0, SMILES [*]N1C2=CC(C)=C(C)C=C2N=C2C(=O)NC(=O)N=C21
- glyceollin II (MNXM737140; chebi:52127), C20H18O5, charge 0, SMILES CC1(C)C=CC2=CC3=C(C=C2O1)OC[C@@]1(O)C2=C(C=C(O)C=C2)O[C@@H]31
- H2O (WATER; mnx:WATER), H2O, charge 0, SMILES [H]O[H]

The same reaction in each source database:
- ModelSEED rxn45835: O2 + Glyceocarpin + Reduced flavin = 2 H2O + H+ + (-)-Glyceollin II + Flavin
